Lymphotoxin and the immediate tumor necrosis factor (TNF) family
Sources and Signals Regulating Type I Interferon Production: Lessons Learned from Cytomegalovirus. Shilpi Verma, et al. J Interferon Cytokine Res. 2011 Feb;31(2):211-218. PMC3036178, FIG. 1

Lymphotoxin and the immediate tumor necrosis factor (TNF) family. The TNF family ligands bind their cognate receptors as soluble and/or cell-associated trimers, shown by the arrows. LTα1β2 and LIGHT bind the LTβR, recruiting TNF receptor–associated factor (TRAF) adaptors to the receptor and resulting in the liberation/stabilization of NFκB-inducing kinase (NIK). NIK then activates IKKα and the downstream noncanonical NFκB signaling pathway. Studies indicate that LTαβ-LTβR and NIK-dependent signaling contributes to initial interferon (IFN)-αβ production by splenic stromal cells during mouse cytomegalovirus (MCMV) infection.

Automatic matches of the figure's words to Homo sapiens gene names (unchecked): TNF, LTBR, TRAF2, TRAF3, RELB
